Adenosine tetraphosphate (cpd02198) in ModelSEED biochemistry

formula C10H12N5O16P4, charge -5, mass 583.0; SMILES Nc1ncnc2c1ncn2[C@@H]1O[C@H](COP(=O)([O-])OP(=O)([O-])OP(=O)([O-])OP(=O)([O-])[O-])[C@@H](O)[C@H]1O; InChIKey WWMWAMFHUSTZTA-KQYNXXCUSA-I

Synonyms: Adenosine 5'-tetraphosphate; adenosine 5'-tetraphosphate; adenosine 5'-tetraphosphate pentaanion; p4A

KEGG C03483; MetaCyc CPD-607; ChEBI 58450

Formed in:
- H2O + Bis(5'-adenosyl) pentaphosphate => AMP + 2 H+ + Adenosine tetraphosphate (rxn16720, EC 3.6.1.60)
- H2O + Adenosine 5'-pentaphosphate => Phosphate + H+ + Adenosine tetraphosphate (rxn21269, EC 3.6.1.14)
- H2O + P1,P6-Bis(5'-adenosyl)hexaphosphate => ADP + 2 H+ + Adenosine tetraphosphate (rxn53198)
Consumed in:
- H2O + Adenosine tetraphosphate => ATP + Phosphate + H+ (rxn00098, EC 3.6.1.14)